A KEGG ortholog group

Functional classification:
KEGG Orthology (KO) > Brite Hierarchies > Viral protein families > Viral proteins
Viral proteins > ssDNA viruses > Begomovirus

This ortholog is Begomovirus replication-associated protein.
KEGG ortholog K26528
Symbol: C1
EC: 2.7.7.-, 3.1.21.-

References:
Desbiez C et al. Rep protein of tomato yellow leaf curl geminivirus has an ATPase activity required for viral DNA replication. Proc Natl Acad Sci U S A 92:5640-4 (1995) PMID:7777563
